LPS core biosynthesis in Xylella fastidiosa (strain M23)

Class: Bacterial outer membrane biogenesis

Member: 3-deoxy-D-manno-octulosonic acid kinase, gene kdkA (XfasM23_1292), UniProt B2I5R8, EC 2.7.1.166
  an alpha-Kdo-(2->6)-lipid IVA + ATP = a 4-O-phospho-alpha-Kdo-(2->6)-lipid IVA + ADP + H(+) [RHEA:74271]
  Location: Cell inner membrane; Peripheral membrane protein; Cytoplasmic side
  Function: Catalyzes the ATP-dependent phosphorylation of the 3-deoxy-D-manno-octulosonic acid (Kdo) residue in Kdo-lipid IV(A) at the 4-OH position.
  Evidence for the pathway: by sequence model
